Organism: Homo sapiens
Source: iPTMnet

Substrates (phosphorylation sites) (1):
- CFL1 (cofilin 1): S3 (HPRD); S3 (UniProt); PMID 11340065, 11418599, 11925442, 18491316, 18578522, 18669648, 18702456, 19413330, 19651622, 20058876, 20068231, 9655398 and 1 more

Enzyme: NRK (Nik related kinase)
